MNXR175921: RXN-11118.c

Reaction: CPD-12086 (MNXM11164) = hydroxyphenyl-thiazolinyl-[PchE non-ribosomal peptide synthase] (MNXM11165) + 2 H(+) (MNXM1) + H2O (WATER)
Mass and charge balanced.
Compounds:
- CPD-12086 (MNXM11164; seedM:cpd23226), C24H36N4O11PS2*2, charge 1, SMILES [*][NH2+][C@@H](COP(=O)([O-])OCC(C)(C)[C@@H](O)C(=O)NCCC(=O)NCCSC(=O)[C@@H]([NH3+])CSC(=O)C1=CC=CC=C1O)C([*])=O
- hydroxyphenyl-thiazolinyl-[PchE non-ribosomal peptide synthase] (MNXM11165; metacycM:hydroxyphenyl-thiazolinyl-PchE), C24H32N4O10PS2*2, charge -1, SMILES [*]N[C@@H](COP(=O)([O-])OCC(C)(C)[C@@H](O)C(=O)NCCC(=O)NCCSC(=O)C1CSC(C2=CC=CC=C2O)=N1)C([*])=O
- H(+) (MNXM1; mnx:PROTON), H, charge 1, SMILES [H+]
- H2O (WATER; mnx:WATER), H2O, charge 0, SMILES [H]O[H]

The same reaction in each source database:
- ModelSEED rxn21411 (RXN-11118.c): CPD-12086 = H2O + CPD-12088
